# C1a-C2a:*-*:C2c-C2y; C1b-C1x:O2b+*-*+C1z:C2b-C1y; C1y-C1z:*-C1x:C1b+C1z+C2y-C1x+C1z+C1y; C2a-C1x:*-C1y:C2y-C1y; C2b-C1y:*-C1x:C1b+C2c-C1x+C2y; C2y-C1y:*-*:C1x+C1y+C2a-C1x+C1z+C1x
KEGG reaction class RC02057 (atom-type changes at the reaction centre, the different atoms and the matched atoms)

[Substrate-product pairs]
  Aphidicol-16-ene / 9alpha-Copalyl diphosphate
  9alpha-Copalyl diphosphate / Stemod-13(17)-ene

[Reactions]
  9alpha-Copalyl diphosphate <=> Aphidicol-16-ene (R06314)
  9alpha-Copalyl diphosphate <=> Stemod-13(17)-ene + Diphosphate (R09116)

[Pathways]
  Diterpenoid biosynthesis (rn00904)
  Biosynthesis of secondary metabolites (rn01110)

[Orthologs]
  aphidicolan-16beta-ol synthase/syn-copalyl-diphosphate synthase [EC:4.2.3.42 5.5.1.14] (K12928)
  stemod-13(17)-ene synthase [EC:4.2.3.34] (K14045)
